Target: complement C1r
Class: enzyme
Family: S1: Chymotrypsin
Genes: human C1R; mouse C1ra; rat C1r

Ligands:
- Approved drug: nafamostat (inhibitor, inhibition; pIC50 4.9; human; PMID 9544206)